Pathway figure: A schematic diagram of the most common resistance mechanisms to targeted therapies
Paper: Targeted therapies in breast cancer: New challenges to fight against resistance. Viviana Masoud, et al. World J Clin Oncol. 2017 Apr 10;8(2):120-134. PMC5385433, F1
Text mining of the figure suggests these Homo sapiens genes: ELAVL1, ZFP36, SH3BP4, CTAA1, LNPEP, SERPINB6, HACD1, CAP1, SORBS1, BRD4, CAP2, APP, AAAS, AAA1, SMC3

Caption: A schematic diagram of the most common resistance mechanisms to targeted therapies. (1) Alteration of the drug target (Treat.): This type of resistance involves mutations as well as amplifications of drug targets such as kinases; (2) Upstream and downstream pathway effect through the activation of receptor tyrosine kinase (RTK) (a) and/or the mutation/amplification of upstream (b) or downstream (c) components; (3) Bypass mechanisms occur as a result of a second receptor tyrosine kinase activation (a), through a mutation of a parallel kinase (b) or modulation of mRNA binding proteins (c). These alternative mechanisms of resistance especially through kinases activation result in the modification of gene expression via the phosphorylation or transcription factors (TF).
